Reaction: UDP + Losartan-N1-glucuronide = UDP-alpha-D-glucuronate + losartan
Mass and charge balanced.

The same reaction in each source database:
- BiGG: UDP C9H11N2O12P2 + Losartan-N1-glucuronide = UDP-D-glucuronate + Losartan
- VMH: UDP-D-glucuronate + Losartan => UDP + Losartan-N1-glucuronide

Names: Formation of losartan-N1-glucuronide in hepatocytes

Source identifiers: BiGG LSTN1GLUChr, VMH LSTN1GLUChr
MetaNetX MNXR159461
